RHEA:70039: brassinosteroid 6-oxygenase

Enzyme classification: EC 1.14.14.179, brassinosteroid 6-oxygenase
Equation: 3-dehydro-6-deoxoteasterone + 2 reduced [NADPH--hemoprotein reductase] + 2 O2 = 3-dehydroteasterone + 2 oxidized [NADPH--hemoprotein reductase] + 3 H2O + 2 H(+)
Participants:
- 3-dehydro-6-deoxoteasterone: CHEBI:20710; formula C28H48O3, charge 0; SMILES CC(C)[C@H](C)[C@@H](O)[C@H](O)[C@@H](C)[C@H]1CC[C@H]2[C@@H]3CC[C@H]4CC(=O)CC[C@]4(C)[C@H]3CC[C@]12C
- 2 x reduced [NADPH--hemoprotein reductase]: GENERIC:11964; reactive part FMNH2 (CHEBI:57618)
- 2 x O2 [dioxygen]: CHEBI:15379; formula O2, charge 0; SMILES O=O
- 3-dehydroteasterone: CHEBI:20000; formula C28H46O4, charge 0; SMILES CC(C)[C@H](C)[C@@H](O)[C@H](O)[C@@H](C)[C@H]1CC[C@H]2[C@@H]3CC(=O)[C@H]4CC(=O)CC[C@]4(C)[C@H]3CC[C@]12C
- 2 x oxidized [NADPH--hemoprotein reductase]: GENERIC:11965; reactive part FMN (CHEBI:58210)
- 2 x H(+) [hydron]: CHEBI:15378; formula H, charge 1; SMILES [H+]
- 3 x H2O [water]: CHEBI:15377; formula H2O, charge 0; SMILES O
Reaction SMILES (left to right): [H][C@@]12CC[C@]3([H])[C@]([H])(CC[C@@]4(C)[C@@]3([H])CC[C@]4([H])[C@H](C)[C@@H](O)[C@H](O)[C@@H](C)C(C)C)[C@@]1(C)CCC(=O)C2.CC1=C(C)C=C2C(=C1)NC1=C(NC(=O)NC1=O)N2C[C@H](O)[C@H](O)[C@H](O)COP(=O)([O-])[O-].CC1=C(C)C=C2C(=C1)NC1=C(NC(=O)NC1=O)N2C[C@H](O)[C@H](O)[C@H](O)COP(=O)([O-])[O-].O=O.O=O>>[H][C@@]12CC(=O)[C@@]3([H])CC(=O)CC[C@]3(C)[C@@]1([H])CC[C@@]1(C)[C@@]2([H])CC[C@]1([H])[C@H](C)[C@@H](O)[C@H](O)[C@@H](C)C(C)C.CC1=C(C)C=C2C(=C1)/N=C1/C(=O)[N-]C(=O)N=C1N2C[C@H](O)[C@H](O)[C@H](O)COP(=O)([O-])[O-].CC1=C(C)C=C2C(=C1)/N=C1/C(=O)[N-]C(=O)N=C1N2C[C@H](O)[C@H](O)[C@H](O)COP(=O)([O-])[O-].[H]O[H].[H]O[H].[H]O[H].[H+].[H+]
Status: approved, chemically balanced.
Cross-references: MetaCyc RXN-22830; KEGG R07457
Comment: Multi-step reaction: RHEA:69947 and RHEA:69951

Enzymes curated in Swiss-Prot (4 proteins, 3 organisms):
- Arabidopsis thaliana (Mouse-ear cress): CYP85A2, Cytochrome P450 85A2 (Q940V4; physiological direction left-to-right; experimental; PMID:11402205); CYP85A1, Cytochrome P450 85A1 (Q9FMA5; physiological direction left-to-right; experimental; PMID:11402205)
- Brachypodium distachyon (Purple false brome) (Trachynia distachya): CYP85A1, Cytochrome P450 85A1 (I1GQE7; physiological direction left-to-right; experimental; PMID:32146811)
- Oryza sativa subsp. japonica (Rice): CYP85A1, Cytochrome P450 85A1 (Q8GSQ1; physiological direction left-to-right; experimental; PMID:12427982, PMID:12445121)

Literature: PMID:12529536, PMID:11402205
